MNXR118571: urocanate reductase

Reaction: dihydrourocanate (MNXM1100312) + Acceptor (MNXM8975) = trans-urocanate (MNXM1108290) + a reduced two electron carrier (MNXM36)
Not balanced or not checked.
EC numbers: 1.3.99.33 (urocanate reductase)

The same reaction in each source database:
- MetaCyc RXN-14236: 3-(1H-imidazol-4-yl)propanoate + an oxidized electron carrier <= urocanate + a reduced two electron carrier
- ModelSEED rxn48042: Acceptor + Dihydrourocanate = Urocanate + Donor-H2
